LAT (Homo sapiens): relations recorded in NCI Pathway Interaction Database
These relations were computed from reaction records, so a cited paper may support only one of the underlying steps.

LAT catalyses a step that follows the step catalysed by PIP5K1B [PMID 1652056, 1708307, 7612269, 7982920, 8034732, 8052307 and 66 more]; PIP5K1C [PMID 1652056, 1708307, 7612269, 7982920, 8034732, 8052307 and 66 more].
LAT catalyses a step that precedes the step catalysed by CSF2 [PMID 1652056, 7556092, 7982920, 8052307, 8643691, 9029085 and 34 more]; CSF2RA [PMID 1652056, 7556092, 7982920, 8052307, 8643691, 9029085 and 34 more]; CSF2RB [PMID 1652056, 7556092, 7982920, 8052307, 8643691, 9029085 and 34 more]; INPP5D [PMID 1652056, 7556092, 7982920, 8052307, 8643691, 9029085 and 34 more]; INPPL1 [PMID 1652056, 7556092, 7982920, 8052307, 8643691, 9029085 and 34 more].